# Potassium-transporting ATPase C chain (kdpC, PA1635); also called ATP phosphohydrolase [potassium-transporting] C chain, Potassium-binding and translocating subunit C, Potassium-translocating ATPase C chain

Organism: Pseudomonas aeruginosa PAO1
Location: Cell inner membrane; Single-pass membrane protein (Probable)
General function: Involved in potassium-transporting ATPase activity
Specific function: One of the components of the high-affinity ATP-driven potassium transport (or KDP) system, which catalyzes the hydrolysis of ATP coupled with the exchange of hydrogen and potassium ions. The C subunit may be involved in assembly of the KDP complex

## Metabolites
Adenosine triphosphate; ADP; Hydrogen ion; Inorganic phosphate; Phosphate; Potassium; Water

## Gene Ontology
Component: cell part; membrane
Function: cation transmembrane transporter activity; inorganic cation transmembrane transporter activity; ion transmembrane transporter activity; monovalent inorganic cation transmembrane transporter activity; potassium ion transmembrane transporter activity; potassium-transporting ATPase activity; substrate-specific transmembrane transporter activity; transmembrane transporter activity; transporter activity
Process: cation transport; establishment of localization; ion transport; monovalent inorganic cation transport; potassium ion transport; transport